Parathyroid-Specific Deletion of Klotho Unravels a Novel Calcineurin-Dependent FGF23 Signaling Pathway That Regulates PTH Secretion
Parathyroid-Specific Deletion of Klotho Unravels a Novel Calcineurin-Dependent FGF23 Signaling Pathway That Regulates PTH Secretion. Hannes Olauson, et al. PLoS Genet. 2013 Dec;9(12):e1003975. PMC3861040, F5

FGF23 is an endocrine ligand that in the parathyroid glands either binds to an FGF-receptor and membrane-bound Klotho, to elicit activation of the MAPK-pathway, or acts via a calcineurin-dependent signaling pathway. Both pathways induce a rapid inhibition of PTH secretion within 15 minutes. The MAPK-pathway is likely the dominant pathway in physiology, although their relative contributions are unknown. In addition to mediating MAPK-dependent FGF23 signaling, Klotho may play an intrinsic role in modulating parathyroid transcriptional activity for sustained demands and long-term parathyroid function. Speculatively, the clinical use of calcineurin inhibitors (CNi) that block calcineurin signaling may increase the susceptibility to develop, or aggravate pre-existing, hyperparathyroidism in patients with reduced Klotho level such as in chronic kidney disease and primary hyperparathyroidism.

Automatic matches of the figure's words to Homo sapiens gene names (unchecked): FGF23, FABP4, CFP, SMAD4, PTH
